# capsule polysaccharide biosynthesis locus of Acinetobacter baumannii LUH5543 (PUL0627)

Experimentally studied polysaccharide utilization locus (dbCAN-PUL).
Substrate: capsule polysaccharide
Direction: biosynthesis
Organism: Acinetobacter baumannii LUH5543
Genome: KC526913.2, 3089-27646
Loci: 
Evidence: sugar utilization assay, NMR, Smith degradation, mass spectrometry, sequence homology analysis
PMID: 33159946
CAZyme families: GT2
Paper: Involvement of a multifunctional rhamnosyltransferase in the synthesis of three related Acinetobacter baumannii capsular polysaccharides, K55, K74 and K85. 33159946, Int J Biol Macromol. 2021 Jan 1;166:1230-1237. doi: 10.1016/j.ijbiomac.2020.11.005. Epub 2020 Nov 4.

KL55, KL74, and KL85 capsular polysaccharide (CPS) biosynthesis loci in Acinetobacter baumannii BAL_204, BAL_309, and LUH5543 genomes, respectively, are related and each contains genes for l-Rhap and d-GlcpA synthesis. The CPSs were isolated and studied by sugar analysis, Smith degradation, and (1)H and (13)C NMR spectroscopy. The K55 and K74 CPSs are built up of branched octasaccharide repeats (K units) containing one residue each of d-GlcpA and d-GlcpNAc and six residues of l-Rhap. The K55 unit differs from the K74 unit in the linkage between D-GlcpA and an l-Rhap residue in the K unit (1 --> 3 versus 1 --> 2) and linkage between K units. However, most K units in the isolated K74 CPS were modified by beta-elimination of a side-chain alpha-l-Rhap-(1 --> 3)-alpha-l-Rhap disaccharide from position 4 of GlcA to give 4-deoxy-l-threo-hex-4-enuronic acid (1:~3 ratio of intact and modified units). The K85 CPS has a branched heptasaccharide K unit similar to the K74 unit but with one fewer alpha-l-Rhap residue in the side chain. In contrast to previous findings on A. baumannii CPSs, each K locus includes fewer glycosyltransferase (Gtr) genes than the number required to form all linkages in the K units. Hence, one Gtr appears to be multifunctional catalysing formation of two 1 --> 2 and one 1 --> 3 linkages between the l-Rha residues.

Genes in order:

wzc, 1-2187 (-): transporter, TC 8.A.3.3.2
wzb, 2207-2635 (-)
wza, 2640-3740 (-): transporter, TC 1.B.18.3.1
gna, 4096-5370 (+)
gtr78, 5400-6263 (+)
wzx, 6263-7699 (+)
ugd4, 7696-8859 (+)
rmlB, 8878-9945 (+)
rmlD, 9948-10841 (+)
rmlA, 10838-11728 (+)
rmlC, 11718-12269 (+)
gtr145, 12273-13358 (+)
wzy, 13387-14625 (+)
gtr112, 14663-15562 (+)
gtr82, 15562-16377 (+): CAZyme, GT2
itrA3, 16414-17016 (+): transporter, TC 9.B.18.1.2
galU, 17047-17922 (+)
ugd, 17940-19202 (+)
gpi, 19199-20878 (+)
pgt1, 21319-23160 (+)
pgm, 23188-24558 (-)